# Drummondin A
KEGG compound C09004

Properties
  Formula: C26H30O8
  Exact mass: 470.1941
  Mol weight: 470.51

Cross-references
  CAS: 119171-76-5
  PubChem: 11196
  ChEBI: 4719
  KNApSAcK: C00002425
  J-GLOBAL: J2.767.792D
